Type: synthetic organic

Targets:
- MMP14 [MMP14] (inhibitor, inhibition; pKi 6.9; human; PMID 30212201)
- MMP2 [MMP2] (inhibitor, inhibition; pKi 6.9; human; PMID 30212201)
- MMP9 [MMP9] (inhibitor, inhibition; pKi 7.7; human; PMID 30212201)

Ligand: (R)-ND-336